Relations of Homo sapiens PAGE2 in Comparative Toxicogenomics Database, through Pathway Commons

PAGE2 is affected by 5-aza-2'-deoxycytidine [PMID 21856257]; benzo[a]pyrene [PMID 27901495]; bisphenol A [PMID 31601247]; cadmium atom [PMID 24376830]; paracetamol [PMID 22230336]; silicon dioxide [PMID 23806026].